# PLCB2, phospholipase C, beta 2 (Homo sapiens)

Lipid-related gene in the LIPID MAPS Proteome Database (LMP001097). Gene ID 5330. UniProt Q00722, Q9BVT6.

Synonyms: PLC-beta-2
Alternate names: 1-phosphatidylinositol 4,5-bisphosphate phosphodiesterase beta-2; phosphoinositide phospholipase C-beta-2
Map Location: 15q15
EC Number: 3.1.4.11
Catalytic Activity: 1-phosphatidyl-1D-myo-inositol 4,5- bisphosphate + H(2)O = 1D-myo-inositol 1,4,5-trisphosphate + diacylglycerol.
Cofactor: Name=Ca(2+); Xref=ChEBI
Function: The production of the second messenger molecules diacylglycerol (DAG) and inositol 1,4,5-trisphosphate (IP3) is mediated by activated phosphatidylinositol-specific phospholipase C enzymes.
Similarity: Contains 1 C2 domain. {ECO
Similarity: Contains 1 PI-PLC X-box domain. {ECO
Similarity: Contains 1 PI-PLC Y-box domain. {ECO
Subunit: Interacts with RAC1.
KEGG pathways: cGMP-PKG signaling pathway; Inflammatory mediator regulation of TRP channels; Oxytocin signaling pathway; Platelet activation
GO function: calcium ion binding (IEA); phosphatidylinositol phospholipase C activity (TAS); phospholipase C activity (TAS); signal transducer activity (IEA)
GO process: activation of phospholipase C activity (TAS); inositol phosphate metabolic process (TAS); intracellular signal transduction (IEA); lipid catabolic process (IEA); phospholipid metabolic process (TAS); sensory perception of bitter taste (IEA); small molecule metabolic process (TAS); synaptic transmission (TAS)
GO component: cytosol (TAS)
Domains: 1-phosphatidylinositol 4,5-bisphosphate phosphodiesterase beta-2; C2 domain; EF-hand domain pair; PLC-beta, C-terminal; PLC-like phosphodiesterase, TIM beta/alpha-barrel domain; Phosphatidylinositol-4, 5-bisphosphate phosphodiesterase beta; Phosphoinositide phospholipase C family; Phospholipase C, phosphatidylinositol-specific , X domain; Phospholipase C, phosphatidylinositol-specific, Y domain; Phospholipase C, phosphoinositol-specific, EF-hand-like